Relations of Homo sapiens BTRC in PhosphoSitePlus, through Pathway Commons

BTRC has its phosphorylation controlled by ATM [PMID 33676897]; PRKAA1 [PMID 31406304].